Organism: Homo sapiens

Regulation collected from pathway and interaction resources:
- FOXP3 (Forkhead box protein P3) regulates transcription of [this gene product] [HTRIdb; PMID 20554955]
- YY1 (Transcriptional repressor protein YY1) represses transcription of [this gene product] [HOCOMOCO, JASPAR, ORegAnno, DoRothEA confidence A; PMID 22951020]
- Binding partners, no direction known: RANBP9 [HINT, Lit-BM-17; PMID 12559565, 18710924, 35271311, 17467196, 27173435]

Intercellular roles and location: intracellular

Target: MKLN1
Identifier: Q9UL63
Protein name: Muskelin